Organism: Helicobacter pylori (strain P12)

Member: Glucose-6-phosphate isomerase, gene pgi (HPP12_1132), UniProt B6JN06, EC 5.3.1.9
  alpha-D-glucose 6-phosphate = beta-D-fructose 6-phosphate [RHEA:11816]
  Location: Cytoplasm
  Function: Catalyzes the reversible isomerization of glucose-6-phosphate to fructose-6-phosphate.
  Evidence for the pathway: by sequence model
Member: Triosephosphate isomerase, gene tpiA (HPP12_0195), UniProt B6JPU4, EC 5.3.1.1
  D-glyceraldehyde 3-phosphate = dihydroxyacetone phosphate [RHEA:18585]
  Location: Cytoplasm
  Evidence for the pathway: by sequence model

Pathway: gluconeogenesis (carbohydrate biosynthesis) in Helicobacter pylori (strain P12).
